Pathway: methylglyoxal degradation
Organism: Mannheimia succiniciproducens (strain KCTC 0769BP / MBEL55E)

Class: Secondary metabolite metabolism

Sub-pathway: (R)-lactate from methylglyoxal
Step 2 of 2: Hydroxyacylglutathione hydrolase, gene gloB (MS0946), UniProt Q65U07, EC 3.1.2.6
  an S-(2-hydroxyacyl)glutathione + H2O = a 2-hydroxy carboxylate + glutathione + H(+) [RHEA:21864]
  Cofactors: Zn(2+)
  Evidence for the pathway: by sequence model
